A compound

[Properties]
* Formula: C15H23N5O4
* Exact mass: 337.1750
* Mol weight: 337.37

[Reactions]
* ATP + L-Tyrosine + L-Arginine <=> AMP + Diphosphate + this compound (R00735, EC 6.3.2.24)

The compound described above: Kyotorphin
KEGG compound C02993
Also called: L-Tyrosyl-L-arginine

[Cross-references]
* CAS: 70904-56-2
* PubChem: 5902
* ChEBI: 17537
* NIKKAJI: J19.925G
